RHEA:80515: 2,4,6-trinitrotoluene radical + O2 = 2,4,6-trinitrotoluene + superoxide + H(+)

Left side:
- 2,4,6-trinitrotoluene radical: CHEBI:231530; formula C7H6N3O6, charge 0; SMILES Cc1c([N+](=O)[O-])cc(N([O])O)cc1[N+](=O)[O-]
- O2 [dioxygen]: CHEBI:15379; formula O2, charge 0; SMILES O=O
Right side:
- 2,4,6-trinitrotoluene: CHEBI:46053; formula C7H5N3O6, charge 0; SMILES Cc1c([N+](=O)[O-])cc([N+](=O)[O-])cc1[N+](=O)[O-]
- superoxide: CHEBI:18421; formula O2, charge -1; SMILES [O][O-]
- H(+) [hydron]: CHEBI:15378; formula H, charge 1; SMILES [H+]
Reaction SMILES (left to right): CC1=C([N+](=O)[O-])C=C(N([O])O)C=C1[N+](=O)[O-].O=O>>CC1=C([N+](=O)[O-])C=C([N+](=O)[O-])C=C1[N+](=O)[O-].[O][O-].[H+]
Status: approved, chemically balanced.
Comment: This reaction can occur spontaneously.

Literature: PMID:26339024
